# Neural progenitor-specific SWI/SNF ATP-dependent chromatin remodeling complex, ARID1A-SMARCA2 variant
Organism: Homo sapiens
Complex Portal accession: CPX-1201
Also called: neural progenitor-specific BAF ATP-dependent chromatin remodeling complex; neural progenitor-specific SWI/SNF ATP-dependent chromatin remodelling complex; neural progenitor-specific Brahma complex; neural progenitor-specific SWI/SNF complex; neural progenitor-specific SWItch/Sucrose Non-Fermentable complex; neural progenitor-specific BAF complex; neural progenitor-specific BRG1-associated factors complex; neural progenitor-specific BRM-associated factors complex; neural progenitor-specific mSWI/SNF complex; npBAF complex

An ATP-dependent chromatin remodeling complex which is recruited to tissue- and lineage-specific promoters and enhancers of target genes and then alters chromatin structure. The precise process is undefined but the complex appears to reduce the superhelicity of the promoter region DNA around nucleosomes and may produce short DNA loops that are detached from the the nucleosomes, enabling access to the promoter region for a range of transcription factors and the pre-initiation complex (PIC). The complex also plays a role in double-strand break and nucleotide excision repair mechanisms and in the decatenation of newly replicated sister chromatids, a requirement for proper chromosome segregation during mitosis. Also targeted to chromatin by phosphatidylinositol-4,5-bisphosphate which promotes the complex binding to actin filaments. The complex additionally interacts with a range of nuclear receptors and the vitamin D receptor (VDR, P11473) via SMARCD subunits. The neural progenitor-specific SWI/SNF complex is critical for self-renewal, maintenance and pluripotency of neural progenitor stem cells by selectively activating or repressing its target genes. In this variant of the complex transcriptional repression is probably driven by the presence of the ARID1A subunit. During neural development a switch from a progenitor to a post-mitotic chromatin remodeling mechanism occurs as neurons exit the cell cycle and become committed to their adult state. This process requires a switch of two subunits: ACTL6A is replaced by ACTL6B (O94805) and PHF10 replaced by DPF1 (Q92782) or DPF3 (Q92784) in neuron-specific SWI/SNF complexes. The SWI/SNF complexes have been reported as consisting of 8 to 14 subunits. Although similar in function to the embryonic stem cell-specific SWI/SNF complex the composition of the neural progenitor-specific SWI/SNF complexes is more similar to the standard SWI/SNF complexes. It is likely that the two ATPases, SMARCA2/BRM (this complex) and SMARCA4/BRG1 (CPX-1212) do not co-occur in the same complex. SMARCD1 (BAF60A) and SMARCD3 (BAF60C) also may not co-occur. It is not clear yet if DPF2/BAF45D (Q92785) is a member of the neural progenitor-specific SWI/SNF complex. Mutations in several subunits affect tissue and developmental processes such as nervous system and cardiac development and maintenance of pluripotency resulting in tumorigenesis or the development of intellectual disorders.

Properties: MW approximately 2 MDa. May contain 2 instances of each subunit as calculated total MW for all subunits is approximately 1 MDa. While the complex is recruited to chromatin by lineage-specific transcription factors it also binds directly to the DNA via several of its subunits, such as ARID1A, SMARCB1 and SMARCE1. SMARCE1 also has DNA binding-bending activity.

Gene Ontology: regulation of G1/S transition of mitotic cell cycle (GO:2000045); positive regulation of double-strand break repair (GO:2000781); regulation of nucleotide-excision repair (GO:2000819); npBAF complex (GO:0071564); chromatin remodeling (GO:0006338); double-stranded DNA binding (GO:0003690); ATPase activity (GO:0016887); chromatin (GO:0000785); regulation of mitotic metaphase/anaphase transition (GO:0030071); ATP binding (GO:0005524); DNA binding, bending (GO:0008301); phosphatidylinositol-4,5-bisphosphate binding (GO:0005546); positive regulation of cell differentiation (GO:0045597); regulation of transcription from RNA polymerase II promoter (GO:0006357); regulation of G0 to G1 transition (GO:0070316); ATPase-dependent chromatin remodeler activity (GO:0140658)

Components:
- ARID1A (AT-rich interactive domain-containing protein 1A, UniProt O14497)
- ACTL6A (Actin-like protein 6A, UniProt O96019)
- SMARCA2 (SWI/SNF-related matrix-associated actin-dependent regulator of chromatin subfamily A member 2, UniProt P51531)
- ACTB (Actin, cytoplasmic 1, UniProt P60709)
- SMARCB1 (SWI/SNF-related matrix-associated actin-dependent regulator of chromatin subfamily B member 1, UniProt Q12824)
- SMARCD3 (SWI/SNF-related matrix-associated actin-dependent regulator of chromatin subfamily D member 3, UniProt Q6STE5)
- SMARCC2 (SWI/SNF complex subunit SMARCC2, UniProt Q8TAQ2)
- PHF10 (PHD finger protein 10, UniProt Q8WUB8)
- SMARCC1 (SWI/SNF complex subunit SMARCC1, UniProt Q92922)
- SMARCE1 (SWI/SNF-related matrix-associated actin-dependent regulator of chromatin subfamily E member 1, UniProt Q969G3)
- SMARCD1 (SWI/SNF-related matrix-associated actin-dependent regulator of chromatin subfamily D member 1, UniProt Q96GM5)

Disease: Coffin-Siris syndrome (CSS) [MONDO:0015452]: a rare congenital multi-systemic genetic disorder characterized by aplasia or hypoplasia of the distal phalanx or nail of the fifth digit, developmental delay, intellectual disability, coarse facial features, and other variable clinical manifestations.; Intellectual disability-sparse hair-brachydactyly syndrome [MONDO:0011053]: a very rare condition of unknown etiology consisting of short stature, hypotrichosis, brachydactyly with cone-shaped epiphyses, epilepsy and severe mental delay. After the initial delineation of this syndrome by Nicolaides and Baraitser in 1993, only five more patients were published in the literature up to now.; Cancer [MONDO:0004992]: a variety of mutations in several subunits can cause a wide range of cancers. Mutations in the BGM homologue BRG1 (P51532) are particularly linked to tumorigenesis.
EC: 3.6.4
PDB structures: 5gjk
Evidence: biological system reconstruction evidence based on inference from background scientific knowledge used in manual assertion (ECO:0005547)
References: PMID 11790558, PMID 18809673, PMID 23644491, PMID 11073988, PMID 9843504, PMID 28408647, PMID 10884406, PMID 9845365, PMID 12620226